A compound

Properties
- Formula: C8H15N5O2R2

Reactions
- S-Adenosyl-L-methionine + [Cytochrome c]-arginine <=> S-Adenosyl-L-homocysteine + this compound (R07239)

The compound described above: [Cytochrome c]-N(omega)-methylarginine
KEGG compound C15529

Cross-references
- PubChem: 17396521
- ChEBI: 79975
